Tolbutamide
Oryctolagus cuniculus, Comparative Toxicogenomics Database, MeSH D014044

Tolbutamide results in decreased activity of protein:
- DHRS11 (PMID 30926317)

Interactions in context:
- [Rifampin results in increased activity of CYP3A6 protein] which results in increased hydroxylation of Tolbutamide (PMID 1974199)
- Tolbutamide inhibits the reaction [DHRS11 protein results in increased reduction of Acetohexamide] (PMID 30926317)
